Pathway figure: Emerging role of long non-coding RNA JPX in malignant processes and potential applications in cancers
Paper: Emerging role of long non-coding RNA JPX in malignant processes and potential applications in cancers. Yuanyuan Wang, et al. Chin Med J (Engl). 2023 Apr 5;136(7):757-766. PMC10150895, F2
Automatic matches of the figure's words to Homo sapiens gene names (unchecked): CDH2, JPX, CTNNB1, CXCR6, GC, TWIST1, CDH1, VEGFA, CCND2, MTOR, SOX4

Caption: Possible molecular mechanisms of JPX in human cancers. (A) JPX regulated miR-33a-5p/Twist1-mediated EMT progression by activating Wnt/β-catenin signaling in LC. (B) JPX functioned as a ceRNA for miR-145-5p to regulate cyclin D2 (CCND2) expression, and then promoted cell cycle progression in NSCLC. (C) JPX regulated NSCLC EMT by modulating miR-5195-3p/VEGFA axis. (D) JPX promoted CC progression by modulating miR-25-3p/SOX4 axis. (E) JPX was overexpressed in OSCC and promoted malignancy via miR-944/cadherin 2 (CDH2) axis. (F) JPX promoted GC progression by regulating C-X-C motif chemokine receptor 6 (CXCR6) and autophagy via inhibiting miR-197. (G) JPX contributed to the activation of extracellular signal-regulated kinase 1/2 (ERK1/2) and phosphatidylinositol3-kinase (PI3K)/AKT pathways via miRNAs/transforming growth factor β receptor (TGF-βR) axis, thus enhancing polyploidization and terminal maturation of megakaryocytes. (H) Anticancer effects of melatonin via regulating JPX/Wnt/β-catenin signaling pathway in human OS cells. (I) JPX promoted the progression of ovarian cancer through PI3K/Akt/mammalian target of rapamycin (mTOR) signaling pathway. CC: Cervical cancer; ceRNA: Competing endogenous RNA; EMT: Epithelial-mesenchymal transition; GC: Gastric cancer; LC: Lung cancer; LncRNA: Long noncoding RNA; miR: MircoRNA; NSCLC: Non-small cell lung cancer; OS: Osteosarcoma; OSCC: Oral squamous cell carcinoma; P: Phosphorylation; VEGFA: Vascular endothelial growth factor A.
